Reaction: CoA + a linoleate-containing triacyl-sn-glycerol = an acyl-CoA + a 1,2-diacyl-sn-glycerol
Not balanced or not checked.
Compounds:
- CoA (MNXM727276; chebi:57287), C21H32N7O16P3S, charge -4, SMILES CC(C)(COP(=O)([O-])OP(=O)([O-])OC[C@H]1O[C@@H](N2C=NC3=C2N=CN=C3N)[C@H](O)[C@@H]1OP(=O)([O-])[O-])[C@@H](O)C(=O)NCCC(=O)NCCS
- a linoleate-containing triacyl-sn-glycerol (MNXM732990; metacycM:Linoleate-containing-TGs), C6H5O6*3, charge 0, SMILES [*]C(=O)OCC(COC([*])=O)OC([*])=O
- an acyl-CoA (MNXM729253; metacycM:ACYL-COA), C22H31N7O17P3S*, charge -4, SMILES [*]C(=O)SCCNC(=O)CCNC(=O)[C@H](O)C(C)(C)COP(=O)([O-])OP(=O)([O-])OC[C@H]1O[C@@H](N2C=NC3=C2N=CN=C3N)[C@H](O)[C@@H]1OP(=O)([O-])[O-]
- a 1,2-diacyl-sn-glycerol (MNXM738562; metacycM:DIACYLGLYCEROL), C5H6O5*2, charge 0, SMILES [*]C(=O)OC[C@H](CO)OC([*])=O

The same reaction in each source database:
- MetaCyc: an acyl-CoA + a 1,2-diacyl-sn-glycerol => a triacyl-sn-glycerol + coenzyme A

Names: diacylglycerol O-acyltransferase
EC numbers: 2.3.1.20 (diacylglycerol O-acyltransferase)
Source identifiers: MetaCyc DIACYLGLYCEROL-O-ACYLTRANSFERASE-RXN
MetaNetX MNXR147589
